Reactions with no subsystem in Corynebacterium tuberculostearicum (part 3 of 4)
Subsystem of Corynebacterium tuberculostearicum strain DSM 44922 (BioModels MODEL2407310001), a genome-scale metabolic model of Corynebacterium tuberculostearicum. It holds 604 reactions and 250 genes.

- 3-Methylbutanoic acid + ATP + Coenzyme A → AMP + Isovaleryl-CoA + Diphosphate in the cytosol. Isovaleryl CoA synthetase, no gene assigned.
- (R)-2,3-Dihydroxy-3-methylbutanoate + Nicotinamide adenine dinucleotide phosphate ⇌ (S)-2-Acetolactate + H+ + Nicotinamide adenine dinucleotide phosphate - reduced in the cytosol. Ketol-acid reductoisomerase (2,3-dihydroxy-3-methylbutanoate) (EC 1.1.1.383, 1.1.1.86), encoded by WP_005323324.1.
- (S)-2-Aceto-2-hydroxybutanoate + H+ + Nicotinamide adenine dinucleotide phosphate - reduced ⇌ (R)-2,3-Dihydroxy-3-methylpentanoate + Nicotinamide adenine dinucleotide phosphate in the cytosol. Ketol-acid reductoisomerase (2-Acetolactate) (EC 1.1.1.86), encoded by WP_005323324.1.
- H2O + Lactose → D-Galactose + D-Glucose in the periplasm. B-galactosidase (EC 3.2.1.108, 3.2.1.23), no gene assigned.
- L-alanine-L-glutamate + H2O → L-Alanine + L-Glutamate in the cytosol. L-alanyl-gamma-L-glutamate peptidase (EC 3.4.13.18), encoded by WP_179386738.1.
- D-Lactate + Ubiquinone-8 → Pyruvate + Ubiquinol-8 in the cytosol. D-lactate dehydrogenase, encoded by glmS [WP_179387398_1].
- ATP + Maltose ⇌ ADP + H+ + Alpha-maltose 1-phosphate in the cytosol. RXN-12960, encoded by WP_179387462.1.
- 2 Alpha-maltose 1-phosphate → Glycogen 4 units linear glucan + 2 Phosphate in the cytosol. Maltosyltransferase  4 units specific, no gene assigned.
- 2-Methylcitrate ⇌ Methylisocitrate in the cytosol. Methyl cis aconitase, no gene assigned.
- L-Malate + Ubiquinone-8 → Oxaloacetate + Ubiquinol-8 in the cytosol. Malate dehydrogenase (ubiquinone 8 as acceptor), encoded by WP_005325195.1.
- L-Malate + Menaquinone 7 → Menaquinol 7 C46H66O2 + Oxaloacetate in the cytosol. Malate dehydrogenase (menaquinone 7 as acceptor), encoded by WP_005325195.1.
- 2-C-methyl-D-erythritol 2,4-cyclodiphosphate + H+ → 1-hydroxy-2-methyl-2-(E)-butenyl 4-diphosphate + H2O in the cytosol. 2C-methyl-D-erythritol 2,4 cyclodiphosphate dehydratase, no gene assigned.
- 1-hydroxy-2-methyl-2-(E)-butenyl 4-diphosphate + H+ + Nicotinamide adenine dinucleotide - reduced → Dimethylallyl diphosphate + H2O + Nicotinamide adenine dinucleotide in the cytosol. 1-hydroxy-2-methyl-2-(E)-butenyl 4-diphosphate reductase (dmpp) (EC 1.17.1.2), encoded by WP_005323586.1 or WP_179386445.1.
- 1-hydroxy-2-methyl-2-(E)-butenyl 4-diphosphate + H+ + Nicotinamide adenine dinucleotide - reduced → H2O + Isopentenyl diphosphate + Nicotinamide adenine dinucleotide in the cytosol. 1-hydroxy-2-methyl-2-(E)-butenyl 4-diphosphate reductase (ipdp) (EC 1.17.1.2), encoded by WP_179386445.1.
- L-methionine-R-sulfoxide + Reduced thioredoxin → H2O + L-Methionine + Oxidized thioredoxin in the cytosol. L-methionine-R-sulfoxide reductase (EC 1.8.4.14), encoded by WP_005325013.1 or WP_005325956.1 or I6I74_RS05175 [WP_005326021_1] or (WP_005325956.1 and WP_179387157.1) or (I6I74_RS05175 [WP_005326021_1] and WP_179387157.1).
- D-Glucose 6-phosphate → 1D-myo-Inositol 1-phosphate in the cytosol. Myo Inositol 1 phosphate synthase (EC 5.5.1.4), encoded by WP_005326986.1.
- H2O + D-Mannose 6-phosphate → D-Mannose + Phosphate in the cytosol. Mannose 6-phosphate phosphatase, encoded by WP_005327047.1.
- H+ + Nicotinamide adenine dinucleotide - reduced + Ubiquinone-8 → Nicotinamide adenine dinucleotide + Ubiquinol-8 in the cytosol. NADH dehydrogenase (ubiquinone-8 ), encoded by WP_005324756.1.
- H2O + Nicotinamide adenine dinucleotide - reduced → (R)-NADHX in the cytosol. NADH hydratase, spontaneous (no gene).
- Adenosine 5'-(3-{5-[(2S)-5-carbamoyl-2-hydroxy-3,4-dihydropyridin-1-yl]-5-deoxy-?-D-ribofuranosyl} dihydrogen diphosphate) ⇌ (R)-NADHX in the cytosol. NADHX epimerase, encoded by WP_179387135.1.
- Hydrogen peroxide + H+ + Nicotinamide adenine dinucleotide - reduced → 2 H2O + Nicotinamide adenine dinucleotide in the cytosol. NADH peroxidase (EC 1.11.1.1), encoded by WP_179386935.1.
- H2O + Nicotinamide adenine dinucleotide phosphate - reduced → (R)-NADPHX in the cytosol. NADPH hydratase, spontaneous (no gene).
- (R)-NADPHX ⇌ (S)-NADPHX in the cytosol. NADPHX epimerase, encoded by WP_179387135.1.
- ADP + (S)-NADPHX → AMP + H+ + Nicotinamide adenine dinucleotide phosphate - reduced + Phosphate in the cytosol. NADPHX dehydratase (EC 4.2.1.136), encoded by WP_179387135.1.
- H+ + Nicotinamide adenine dinucleotide phosphate - reduced + Ubiquinone-8 → Nicotinamide adenine dinucleotide phosphate + Ubiquinol-8 in the cytosol. NADPH Quinone Reductase (Ubiquinone-8), encoded by WP_179386530.1.
- H+ + Ammonia ⇌ Ammonium in the cytosol. Ammomnium proton dissociation, spontaneous (no gene).
- Ethanolamine + Reduced FMN + O2 → Acetaldehyde + FMN + Nitrite + 6 H+ in the cytosol. Nitronate Monooxygenase, encoded by WP_179386261.1.
- O-Succinylbenzoyl-CoA → Coenzyme A + 1,4-Dihydroxy-2-naphthoate in the cytosol. Naphthoate synthase (EC 4.1.3.36), encoded by WP_179387350.1.
- 1,4-Dihydroxy-2-naphthoate + All-trans-Octaprenyl diphosphate → 2-Demethylmenaquinone 8 + CO2 + H+ + Diphosphate in the cytosol. 1,4-dihydroxy-2-naphthoate octaprenyltransferase (EC 2.5.1.74), encoded by WP_179387348.1.
- 2-Demethylmenaquinone 8 + S-Adenosyl-L-methionine + H+ → S-Adenosyl-L-homocysteine + Menaquinol 8 in the cytosol. S-adenosylmethione:2-demthylmenaquinone methyltransferase (menaquinone 8), encoded by WP_005322922.1.
- 2-Demethylmenaquinone 8 + S-Adenosyl-L-methionine → S-Adenosyl-L-homocysteine + H+ + Menaquinone 8 in the cytosol. S-adenosylmethione:2-demethylmenaquinone methyltransferase, encoded by WP_005322922.1.
- Flavin adenine dinucleotide reduced + Menaquinone 8 → Flavin adenine dinucleotide oxidized + Menaquinol 8 in the cytosol. Menaquinone:FAD oxidoreductase, encoded by WP_179387068.1.
- Glycolate + Menaquinone 8 → Glyoxylate + Menaquinol 8 in the cytosol. Glycolate oxidase, no gene assigned.
- Glyoxylate + H+ + Nicotinamide adenine dinucleotide - reduced + Ammonium → Glycine + H2O + Nicotinamide adenine dinucleotide in the cytosol. Gylcine dehydrogenase (deamidating), encoded by WP_005324009.1.
- L-Malate + Menaquinone 8 → Menaquinol 8 + Oxaloacetate in the cytosol. Malate dehydrogenase (menaquinone 8 as acceptor), encoded by WP_005325195.1.
- 2-Demethylmenaquinone 8 + Glycolate → 2-Demethylmenaquinol 8 + Glyoxylate in the cytosol. Glycolate oxidase, no gene assigned.
- S-Adenosyl-L-methionine + 2-Demethylmenaquinol 8 → Menaquinol 8 + H+ + S-Adenosyl-L-homocysteine in the cytosol. S-adenosylmethione:2-demthylmenaquinole methyltransferase (menaquinone 8) (EC 2.1.1.163), encoded by WP_005322922.1.
- All-trans-Heptaprenyl diphosphate + 1,4-Dihydroxy-2-naphthoate + H+ → demethylmenaquinol-7 + Diphosphate + CO2 in the cytosol. 1,4-dihydroxy-2-naphthoate polyprenyltransferase (EC 2.5.1.74), encoded by WP_179387348.1.
- pspdp + 1,4-Dihydroxy-2-naphthoate + H+ → 2-demethylmenaquinol + Diphosphate + CO2 in the cytosol. 1,4-dihydroxy-2-naphthoate polyprenyltransferase: (EC 2.5.1.74), encoded by WP_179387348.1.
- All trans Hexaprenyl diphosphate + 1,4-Dihydroxy-2-naphthoate + H+ → demethylmenaquinol-6 + Diphosphate + CO2 in the cytosol. 1,4-dihydroxy-2-naphthoate polyprenyltransferase (EC 2.5.1.74), encoded by WP_179387348.1.
- demethylmenaquinol-6 + S-Adenosyl-L-methionine → Menaquinol 6 + S-Adenosyl-L-homocysteine + H+ in the cytosol. demethylmenaquinone methyltransferase (EC 2.1.1.163), encoded by WP_005322922.1.
- All trans Decaprenyl diphosphate + 1,4-Dihydroxy-2-naphthoate + H+ → demethylmenaquinol-10 + Diphosphate + CO2 in the cytosol. 1,4-dihydroxy-2-naphthoate polyprenyltransferase (EC 2.5.1.74), encoded by WP_179387348.1.
- demethylmenaquinol-10 + S-Adenosyl-L-methionine → menaquinol-10 + H+ + S-Adenosyl-L-homocysteine in the cytosol. demethylmenaquinone methyltransferase (EC 2.1.1.163), encoded by WP_005322922.1.
- all-trans-tridecaprenyl diphosphate + 1,4-Dihydroxy-2-naphthoate + 3 H+ → Deoxyuridine + Diphosphate + CO2 in the cytosol. 1,4-dihydroxy-2-naphthoate polyprenyltransferase (EC 2.5.1.74), encoded by WP_179387348.1.
- All-trans-Nonaprenyl diphosphate + 1,4-Dihydroxy-2-naphthoate + 3 H+ → demethylmenaquinol-9 + Diphosphate + CO2 in the cytosol. 1,4-dihydroxy-2-naphthoate polyprenyltransferase (EC 2.5.1.74), encoded by WP_179387348.1.
- S-Adenosyl-L-methionine + demethylmenaquinol-9 → menaquinol-9 + S-Adenosyl-L-homocysteine + H+ in the cytosol. demethylmenaquinone methyltransferase (EC 2.1.1.163), encoded by WP_005322922.1.
- Dodecaprenyldiphosphate + 1,4-Dihydroxy-2-naphthoate + H+ → demethylmenaquinol-12 + Diphosphate + CO2 in the cytosol. 1,4-dihydroxy-2-naphthoate polyprenyltransferase (EC 2.5.1.74), encoded by WP_179387348.1.
- DATP + H2O → DAMP + H+ + Diphosphate in the cytosol. Nucleoside triphosphate pyrophosphorylase (datp) (EC 3.6.1.19, 3.6.1.9), encoded by WP_179386278.1.
- DTTP + H2O → DTMP + H+ + Diphosphate in the cytosol. Nucleoside triphosphate pyrophosphorylase (dttp) (EC 3.6.1.19, 3.6.1.9), encoded by WP_179386278.1 or WP_179387458.1.
- GTP + H2O → Guanosine + Inorganic triphosphate in the cytosol. Nucleoside triphosphate tripolyhydrolase, encoded by WP_179386824.1.
- Guanosine + Phosphate → Guanine + Alpha-D-Ribose 1-phosphate in the cytosol. Purine-nucleoside phosphorylase (Guanosine), encoded by secE [WP_005327952_1].
- AMP + Inorganic triphosphate ⇌ ADP + Diphosphate in the cytosol. Adenylate kinase (Inorganic triphosphate) (EC 2.7.4.3), encoded by WP_005322769.1.
- H2O + Inorganic triphosphate → H+ + Phosphate + Diphosphate in the cytosol. Inorganic triphosphatase (EC 3.6.1.25), encoded by WP_179387330.1.
- H2O + 1,2-ditetradecanoyl-sn-glycerol 3-phosphate → 1,2-Diacyl-sn-glycerol (ditetradecanoyl, n-C14:0) + Phosphate in the periplasm. Phosphatidate phosphatase (periplasmic, n-C14:0), no gene assigned.
- H2O + 1,2-dioctadecanoyl-sn-glycerol 3-phosphate → 1,2-Diacyl-sn-glycerol (dioctadecanoyl, n-C18:0) + Phosphate in the periplasm. Phosphatidate phosphatase (periplasmic, n-C18:0), no gene assigned.
- H2O + Phosphatidylglycerophosphate (dihexadecanoyl, n-C16:0) → Phosphatidylglycerol (dihexadecanoyl, n-C16:0) + Phosphate in the periplasm. Phosphatidylglycerol phosphate phosphatase (periplasm, n-C16:0) (EC 3.1.3.27), no gene assigned.
- 2 Phosphatidylglycerol (dihexadecanoyl, n-C16:0) ⇌ Cardiolipin (tetrahexadecanoyl, n-C16:0) + Glycerol in the periplasm. Cardiolipin synthase (periplasmic, n-C16:0), encoded by WP_005325597.1.
- Cardiolipin (tetrahexadecanoyl, n-C16:0) + H2O → H+ + 1,2-dihexadecanoyl-sn-glycerol 3-phosphate + Phosphatidylglycerol (dihexadecanoyl, n-C16:0) in the periplasm. Cardiolipin hydrolase (periplasm, n-C16:0), no gene assigned.
- H2O + 1,2-dihexadecanoyl-sn-glycerol 3-phosphate → 1,2-Diacyl-sn-glycerol (dihexadecanoyl, n-C16:0) + Phosphate in the periplasm. Phosphatidate phosphatase (periplasmic, n-C16:0) (EC 3.1.3.4), no gene assigned.
- 2 Phosphatidylglycerol (ditetradec-7-enoyl, n-C14:1) ⇌ Cardiolipin (tetratetradec-7-enoyl, n-C14:1) + Glycerol in the periplasm. Cardiolipin synthase (periplasmic, n-C14:1), encoded by WP_005325597.1.
- Cardiolipin (tetratetradec-7-enoyl, n-C14:1) + H2O → 1,2-ditetradec-7-enoyl-sn-glycerol 3-phosphate + Phosphatidylglycerol (ditetradec-7-enoyl, n-C14:1) in the periplasm. Cardiolipin hydrolase (periplasm, n-C14:1), no gene assigned.
- H2O + 1,2-ditetradec-7-enoyl-sn-glycerol 3-phosphate → 1,2-Diacyl-sn-glycerol (ditetradec-7-enoyl, n-C14:1) + Phosphate + H+ in the periplasm. Phosphatidate phosphatase (periplasmic, n-C14:1), no gene assigned.
- 2 Phosphatidylglycerol (dioctadec-11-enoyl, n-C18:1) ⇌ Cardiolipin (tetraoctadec-11-enoyl, n-C18:1) + Glycerol in the periplasm. Cardiolipin synthase (periplasmic, n-C18:1), encoded by WP_005325597.1.
- Cardiolipin (tetraoctadec-11-enoyl, n-C18:1) + H2O → 1,2-dioctadec-11-enoyl-sn-glycerol 3-phosphate + Phosphatidylglycerol (dioctadec-11-enoyl, n-C18:1) in the periplasm. Cardiolipin hydrolase (periplasm, n-C18:1), no gene assigned.
- H2O + 1,2-dioctadec-11-enoyl-sn-glycerol 3-phosphate → 1,2-Diacyl-sn-glycerol (dioctadec-11-enoyl, n-C18:1) + Phosphate + H+ in the periplasm. Phosphatidate phosphatase (periplasmic, n-C18:1), no gene assigned.
- H2O + Phosphatidylethanolamine (didodecanoyl, n-C12:0) → 2-Acyl-sn-glycero-3-phosphoethanolamine (n-C12:0) + Dodecanoate (n-C12:0) + H+ in the periplasm. Phospholipase A1 (phosphatidylethanolamine, n-C12:0) (periplasm), no gene assigned.
- H2O + Phosphatidylethanolamine (ditetradec-7-enoyl, n-C14:1) → 2-Acyl-sn-glycero-3-phosphoethanolamine (n-C14:1) + H+ + Tetradecenoate (n-C14:1) in the periplasm. Phospholipase A1 (phosphatidylethanolamine, n-C14:1) (periplasm), no gene assigned.
- H2O + Phosphatidylethanolamine (dihexadecanoyl, n-C16:0) → 2-Acyl-sn-glycero-3-phosphoethanolamine (n-C16:0) + H+ + Hexadecanoate (n-C16:0) in the periplasm. Phospholipase A1 (phosphatidylethanolamine, n-C16:0) (periplasm) (EC 3.1.1.32), no gene assigned.
- H2O + Phosphatidylethanolamine (dihexadec-9enoyl, n-C16:1) → 2-Acyl-sn-glycero-3-phosphoethanolamine (n-C16:1) + H+ + Hexadecenoate (n-C16:1) in the periplasm. Phospholipase A1 (phosphatidylethanolamine, n-C16:1) (periplasm), no gene assigned.
- H2O + Phosphatidylglycerol (ditetradecanoyl, n-C14:0) → 2-Acyl-sn-glycero-3-phosphoglycerol (n-C14:0) + H+ + Tetradecanoate (n-C14:0) in the periplasm. Phospholipase A1 (phosphatidylglycerol, n-C14:0) (periplasm), no gene assigned.
- H2O + Phosphatidylglycerol (dioctadecanoyl, n-C18:0) → 2-Acyl-sn-glycero-3-phosphoglycerol (n-C18:0) + H+ + Octadecanoate (n-C18:0) in the periplasm. Phospholipase A1 (phosphatidylglycerol, n-C18:0) (periplasm), no gene assigned.
- H+ + N-Pantothenoylcysteine ⇌ CO2 + Pantetheine in the cytosol. PNCDC_1, no gene assigned.
- H2O + Diphosphate → H+ + 2 Phosphate in the cytosol. Inorganic diphosphatase (EC 3.6.1.1), encoded by WP_005329894.1 or WP_179386278.1 or WP_179387330.1.
- ATP + Phosphate → ADP + Diphosphate in the cytosol. Polyphosphate kinase, encoded by WP_150851573.1.
- ATP + Diphosphate → ADP + Inorganic triphosphate in the cytosol. Polyphosphate kinase, encoded by WP_150851573.1.
- 1.5 O2 + Protoporphyrinogen IX → 3 H2O + Protoporphyrin in the cytosol. Protoporphyrinogen oxidase (aerobic) (EC 1.3.3.4), encoded by WP_179386376.1 or WP_179387337.1.
- Iron(II) mycobactin T + Protoporphyrin → 2 H+ + Mycobactin T + Protoheme C34H30FeN4O4 in the cytosol. FCLT2, encoded by WP_179386516.1.
- 2 O2 + Ubiquinol-8 → 2 H+ + 2 Superoxide anion + Ubiquinone-8 in the cytosol. Quinol monooxygenase (Ubiquinol-8), no gene assigned.
- Fe2+ + Staphyloferrin A ⇌ Iron bound extracellular staphyloferrin A in the extracellular space. Staphyloferrin A Mediated Iron Acquisition, encoded by WP_005328001.1 and WP_179387380.1.
- Fe2+ + Staphyloferrin B ⇌ Iron bound extracellular staphyloferrin B in the extracellular space. Staphyloferrin B Mediated Iron Acquisition, encoded by WP_005328001.1 and WP_179387380.1.
- 2 ATP + 2 Citrate + Ornithine + 3 H+ → 2 AMP + 2 Diphosphate + Staphyloferrin A in the cytosol. Staphyloferrin A synthase, no gene assigned.
- H2O + Triacylglycerol hexadecanoate → 1,2-Diacyl-sn-glycerol (dihexadecanoyl, n-C16:0) + H+ + Hexadecanoate (n-C16:0) in the extracellular space. Triacylglycerol lipase  extracellular hexadecanoate, encoded by WP_179387224.1.
- 1,2-Diacyl-sn-glycerol (dihexadecanoyl, n-C16:0) + H2O → 1 Acyl sn glycerol hexadecanoate + H+ + Hexadecanoate (n-C16:0) in the extracellular space. Diacyl sn glycerol lipase  extracellular hexadecanoate, encoded by WP_179387224.1.
- 1 Acyl sn glycerol hexadecanoate + H2O → Glycerol + H+ + Hexadecanoate (n-C16:0) in the extracellular space. Acylglycerol lipase  extracellular hexadecanoate, encoded by WP_179387224.1.
- H2O + Triacylglycerol octadecanoate → 1,2-Diacyl-sn-glycerol (dioctadecanoyl, n-C18:0) + H+ + Octadecanoate (n-C18:0) in the extracellular space. Triacylglycerol lipase  extracellular octadecanoate, encoded by WP_179387224.1.
- 1,2-Diacyl-sn-glycerol (dioctadecanoyl, n-C18:0) + H2O → 1 Acyl sn glycerol octadecanoate + H+ + Octadecanoate (n-C18:0) in the extracellular space. Diacyl sn glycerol lipase  extracellular octadecanoate, encoded by WP_179387224.1.
- 1 Acyl sn glycerol octadecanoate + H2O → Glycerol + H+ + Octadecanoate (n-C18:0) in the extracellular space. Acylglycerol lipase  extracellular octadecanoate, encoded by WP_179387224.1.
- H2O + Triacylglycerol nC181d9 → 1 2 Diacyl sn glycerol nC181d9 + H+ + Octadecenoate (n-C18:1) in the extracellular space. Triacylglycerol lipase  extracellular nC181d9, encoded by WP_179387224.1.
- 1 2 Diacyl sn glycerol nC181d9 + H2O → 1 Acyl sn glycerol nC181d9 + H+ + Octadecenoate (n-C18:1) in the extracellular space. Diacyl sn glycerol lipase  extracellular nC181d9, encoded by WP_179387224.1.
- 1 Acyl sn glycerol nC181d9 + H2O → Glycerol + H+ + Octadecenoate (n-C18:1) in the extracellular space. Acylglycerol lipase  extracellular nC181d9, encoded by WP_179387224.1.
- H2O + Triacylglycerol nC182d9d12 → 1 2 Diacyl sn glycerol nC182d9d12 + H+ + Linoleic acid (all cis C18:2) n-6 in the extracellular space. Triacylglycerol lipase  extracellular nC181d9d12, encoded by WP_179387224.1.
- 1 2 Diacyl sn glycerol nC182d9d12 + H2O → 1 Acyl sn glycerol nC182d9d12 + H+ + Linoleic acid (all cis C18:2) n-6 in the extracellular space. Diacyl sn glycerol lipase  extracellular nC181d9d12, encoded by WP_179387224.1.
- 1 Acyl sn glycerol nC182d9d12 + H2O → Glycerol + H+ + Linoleic acid (all cis C18:2) n-6 in the extracellular space. Acylglycerol lipase  extracellular nC181d9d12, encoded by WP_179387224.1.
- Hydrogen peroxide + Reduced thioredoxin → 2 H2O + Oxidized thioredoxin in the cytosol. Hydrogen peroxide reductase (thioredoxin) (EC 1.11.1.15, 1.11.1.16), encoded by WP_005325956.1 or I6I74_RS05175 [WP_005326021_1] or WP_179386911.1 or (I6I74_RS05175 [WP_005326021_1] and WP_179386911.1) or (I6I74_RS05175 [WP_005326021_1] and WP_179386935.1).
- ATP + Thiamin → AMP + H+ + Thiamine diphosphate in the cytosol. Thiamine diphosphokinase (EC 2.7.6.2), encoded by WP_034668711.1.
- 2 H+ + 2 Nicotinamide adenine dinucleotide phosphate - reduced + 2 4 6 Trinitrotoluene → 4 Hydroxylamino 2 6 dinitrotoluene + H2O + 2 Nicotinamide adenine dinucleotide phosphate in the cytosol. TNT nitroreductase 4 Hydroxylamino 2 6 dinitrotoluene, encoded by WP_179386776.1.
- 4 Hydroxylamino 2 6 dinitrotoluene + 2 4 6 trinitrotoluene Meisenheimer dihydride complex → N N bis 3 5 dinitrotolyl amine + H2O + Nitrite + H+ in the cytosol. 2 4 6 dinitrotoluene meisenheimer dihydrideTNT derived hydroxylamines condensation, spontaneous (no gene).
- 2 H+ + 2 Nicotinamide adenine dinucleotide - reduced + 2 4 6 Trinitrotoluene → 4 Hydroxylamino 2 6 dinitrotoluene + H2O + 2 Nicotinamide adenine dinucleotide in the cytosol. TNT nitroreductase 4 Hydroxylamino 2 6 dinitrotoluene, encoded by WP_179386776.1.
- 2 H+ + 2 Nicotinamide adenine dinucleotide phosphate - reduced + 2 4 6 Trinitrotoluene → 2 Hydroxylamino 4 6 dinitrotoluene + H2O + 2 Nicotinamide adenine dinucleotide phosphate in the cytosol. TNT nitroreductase 2 Hydroxylamino 4 6 dinitrotoluene, encoded by WP_179386776.1.
- 2 Hydroxylamino 4 6 dinitrotoluene + 2 4 6 trinitrotoluene Meisenheimer dihydride complex → N 2 methyl 3 5 dinitrophenyl 4 methyl 3 5 dinitroaniline + H2O + Nitrite + H+ in the cytosol. 2 4 6 dinitrotoluene meisenheimer dihydrideTNT derived hydroxylamines condensation, spontaneous (no gene).
- 2 H+ + 2 Nicotinamide adenine dinucleotide - reduced + 2 4 6 Trinitrotoluene → 2 Hydroxylamino 4 6 dinitrotoluene + H2O + 2 Nicotinamide adenine dinucleotide in the cytosol. TNT nitroreductase 2 Hydroxylamino 4 6 dinitrotoluene, encoded by WP_179386776.1.
- H+ + Nicotinamide adenine dinucleotide phosphate - reduced + 2 2 4 6 Trinitrotoluene → Nicotinamide adenine dinucleotide phosphate + 2 2 4 6 Trinitrotoluene Meisenheimer monohydride complex in the cytosol. TNT nitroreductase Meisenheimer monohydride complex forming, encoded by WP_179386776.1.
- H+ + Nicotinamide adenine dinucleotide phosphate - reduced + 2 2 4 6 Trinitrotoluene Meisenheimer monohydride complex → Nicotinamide adenine dinucleotide phosphate + 2 2 4 6 trinitrotoluene Meisenheimer dihydride complex in the cytosol. TNT nitroreductase Meisenheimer dihydride complex forming, encoded by WP_179386776.1.
- D-Glucose 6-phosphate + UDPglucose → H+ + Alpha,alpha'-Trehalose 6-phosphate + UDP in the cytosol. Alpha,alpha-trehalose-phosphate synthase (UDP-forming) (EC 2.4.1.15), encoded by WP_179386964.1.
- Meso-2,6-Diaminoheptanedioate + ATP + UDP-N-acetylmuramoyl-L-alanyl-D-glutamate → ADP + H+ + Phosphate + UDP-N-acetylmuramoyl-L-alanyl-D-gamma-glutamyl-meso-2,6-diaminopimelate in the cytosol. UDP-N-acetylmuramoyl-L-alanyl-D-glutamyl-meso-2,6-diaminopimelate synthetase (EC 6.3.2.13), encoded by WP_179386724.1.
- D-Alanyl-D-alanine + ATP + UDP-N-acetylmuramoyl-L-alanyl-D-gamma-glutamyl-meso-2,6-diaminopimelate → ADP + H+ + Phosphate + UDP-N-acetylmuramoyl-L-alanyl-D-glutamyl-meso-2,6-diaminopimeloyl-D-alanyl-D-alanine in the cytosol. UDP-N-acetylmuramoyl-L-alanyl-D-glutamyl-meso-2,6-diaminopimeloyl-D-alanyl-D-alanine synthetase (EC 6.3.2.10), encoded by WP_005328922.1.
- ATP + H2O → ADP + H+ + Phosphate in the cytosol. ATP maintenance requirement (EC 3.6.1.15, 3.6.1.3, 3.6.1.5), no gene assigned.
- 4-Imidazolone-5-propanoate + H2O → formyl-L-isoglutamine in the cytosol. RXN-7587, spontaneous (no gene).
- formyl-L-isoglutamine + H2O → L-Glutamine + Formate in the cytosol. RXN-7592, spontaneous (no gene).
- UDPglucose + 3-Phospho-D-glycerate → 2-O-(α-D-glucopyranosyl)-3-phospho-D-glycerate + UDP + 2 H+ in the cytosol. UDP-glucose glucosyl-3-phosphoglycerate synthase, encoded by WP_179386325.1.
- nucleoside diphosphate-α-D-glucose + 3-Phospho-D-glycerate ⇌ nucleoside diphosphate-α-D-glucose + 2-O-(α-D-glucopyranosyl)-3-phospho-D-glycerate + H+ in the cytosol. a NDP-glucose glucosyl-3-phosphoglycerate synthase, encoded by WP_179386325.1.
- 3-ethylmalate + Nicotinamide adenine dinucleotide ⇌ 3-ethyl-2-oxosuccinate + Nicotinamide adenine dinucleotide - reduced + H+ in the cytosol. 3-isopropylmalate dehydrogenase (EC 1.1.1.85), encoded by WP_179386417.1.
- 3-ethyl-2-oxosuccinate + H+ → 2-oxovalerate + CO2 in the cytosol. RXN-18211, spontaneous (no gene).
- tRNA precursor with a 5' extension and a long 3' trailer + H2O → tRNA precursor with a 5' extension and a short 3' extension + nucleoside 5'-monophosphate in the cytosol. RXN0-6479 (EC 3.1.13.1), encoded by WP_179386628.1.
- tRNA precursor with a 5' extension and a short 3' extension + Phosphate → tRNA precursor with a 5' extension + ribonucleoside diphosphate in the cytosol. ribonuclease PH (EC 2.7.7.56), encoded by WP_005323955.1.
- tRNA precursor with a 5' extension and a short 3' extension → ribonucleoside 5'-monophosphate + tRNA precursor with a 5' extension in the cytosol. RXN0-6483 (EC 3.1.13.5), encoded by WP_179386592.1.
- a [protein] with an N-terminal L-glutamine → nucleoside 5'-monophosphate + Ammonium in the cytosol. glutaminyl-peptide cyclotransferase (EC 2.3.2.5), spontaneous (no gene).
- nucleoside 5'-monophosphate + H2O → peptide + 5-Oxoproline in the cytosol. pyroglutamyl-peptidase I (EC 3.4.19.3), encoded by WP_179386303.1.
- ATP + GDP + 5 H+ → AMP + Guanosine 3',5'-bis(diphosphate) in the cytosol. GDP diphosphokinase (EC 2.7.6.5), encoded by I6I74_RS01185 [WP_179386698_1].
- 2,3,4-saturated fatty acyl CoA + H2O → 2,3,4-saturated fatty acid + Coenzyme A + H+ in the cytosol. acyl-CoA thioesterase (EC 3.1.2.20), encoded by ettA [WP_005324005_1] and WP_179386581.1 and WP_179386951.1.
- 3-[(3'-methylsulfanyl)propyl]malate + Nicotinamide adenine dinucleotide ⇌ 3-carboxy-6-(methylsulfanyl)-2-oxohexanoate + Nicotinamide adenine dinucleotide - reduced + H+ in the cytosol. 3-isopropylmalate dehydrogenase (EC 1.1.1.85), encoded by WP_179386417.1.
- 3-carboxy-6-(methylsulfanyl)-2-oxohexanoate + H+ → 6-(methylsulfanyl)-2-oxohexanoate + CO2 in the cytosol. 3-isopropylmalate dehydrogenase, spontaneous (no gene).
- [protein]-(L-serine/L-threonine) + ATP ⇌ [protein] (L-serine/L-threonine) phosphate + ADP + H+ in the cytosol. serine/threonine protein kinase (EC 2.7.11.1, 2.7.11.12, 2.7.11.13, 2.7.11.17, 2.7.11.21, 2.7.11.22, 2.7.12.1), encoded by WP_179387205.1 and WP_179387204.1 and WP_049377662.1 and WP_179387027.1.
- tRNA precursor with a short 3' extension → uncharged tRNA + nucleoside 5'-monophosphate in the cytosol. RXN0-6484 (EC 3.1.13.5), encoded by WP_179386592.1.
- Methanol + Hydrogen peroxide → Formaldehyde + H2O in the cytosol. Peroxidase (multiple substrates) (EC 1.11.1.21, 1.11.1.6, 1.11.1.7), encoded by WP_005327112.1.
- Bacillithiol + Formaldehyde → S-(hydroxymethyl)bacillithiol in the cytosol. RXN-18813, spontaneous (no gene).
- S-(hydroxymethyl)bacillithiol + Nicotinamide adenine dinucleotide → S-formylbacillithiol + Nicotinamide adenine dinucleotide - reduced + H+ in the cytosol. S-(hydroxymethyl)mycothiol dehydrogenase (EC 1.1.1.306), encoded by WP_179387306.1.
- 5-carboxymethylaminomethyluridine34 in tRNALeu + S-Adenosyl-L-methionine → 5-carboxymethylaminomethyl-2'-O-methyluridine34 in tRNALeu + S-Adenosyl-L-homocysteine + H+ in the cytosol. tRNA (cytidine(34)-2'-O)-methyltransferase (EC 2.1.1.207), encoded by I6I74_RS07610 [WP_005322648_1].
- 2-Aminoacrylate + H2O → Pyruvate + Ammonium in the cytosol. 2-Aminoacrylate hydrolysis (EC 4.3.1.17), spontaneous (no gene).
- 3-[(7'-methylsulfanyl)heptyl]malate + Nicotinamide adenine dinucleotide ⇌ 3-carboxy-10-(methylsulfanyl)-2-oxodecanoate + Nicotinamide adenine dinucleotide - reduced + H+ in the cytosol. 3-isopropylmalate dehydrogenase (EC 1.1.1.85), encoded by WP_179386417.1.
- 3-carboxy-10-(methylsulfanyl)-2-oxodecanoate + H+ → 10-(methylsulfanyl)-2-oxodecanoate + CO2 in the cytosol. RXN-18201, spontaneous (no gene).
- Octanoyl-ACP (n-C8:0ACP) + [lipoyl-carrier protein]-L-lysine → [lipoyl-carrier protein] N6-octanoyl-L-lysine + [lipoyl-carrier protein]-L-lysine + H+ in the cytosol. lipoyl(octanoyl) transferase (EC 2.3.1.181), encoded by WP_179386746.1.
- acyl-CoA + 2,6-di-O-(α-D-mannosyl)-1-phosphatidyl-1D-myo-inositol → 2,6-di-O-(α-D-mannosyl)-1-phosphatidyl-1D-myo-inositol + Coenzyme A in the cytosol. phosphatidylinositol mannoside acyltransferase (EC 2.3.1.265), encoded by pgsA [WP_179386585_1].
- mql + Fumarate → mqn + Succinate in the cytosol. fumarate reductase/succinate dehydrogenase flavoprotein (EC 1.3.5.1), encoded by WP_005323073.1.
- Carbamoyl phosphate → cyanate + Phosphate + H+ in the cytosol. RXN-17753, spontaneous (no gene).
- tRNA precursor with a short 3' extension + Phosphate → ribonucleoside diphosphate + uncharged tRNA in the cytosol. ribonuclease PH (EC 2.7.7.56), encoded by WP_005323955.1.
- (R)-2-halocarboxylate + H2O → (S)-2-hydroxycarboxylate + halide anion + H+ in the cytosol. HAD family hydrolase (EC 3.8.1.9, 3.8.1.10), encoded by WP_179387200.1 and WP_179387519.1.
- 3-[(5'-methylsulfanyl)pentyl]malate + Nicotinamide adenine dinucleotide ⇌ 3-carboxy-8-(methylsulfanyl)-2-oxooctanoate + Nicotinamide adenine dinucleotide - reduced + H+ in the cytosol. 3-isopropylmalate dehydrogenase (EC 1.1.1.85), encoded by WP_179386417.1.
- 3-carboxy-8-(methylsulfanyl)-2-oxooctanoate + H+ → 8-(methylsulfanyl)-2-oxooctanoate + CO2 in the cytosol. 3-isopropylmalate dehydrogenase, spontaneous (no gene).
- 2-lysophosphatidate + acyl-CoA → Phosphatidate(2-) + Coenzyme A in the cytosol. 1-acyl-sn-glycerol-3-phosphate acyltransferase (EC 2.3.1.51), encoded by serS [WP_179387101_1] and WP_179386729.1.
- CTP + Phosphatidate(2-) + H+ → CDP-diacylglycerol(2-) + Diphosphate in the cytosol. Phosphatidate cytidylyltransferase (EC 2.7.7.41), encoded by WP_179386650.1.
- phosphate monoester + H2O → alcohol + Phosphate in the cytosol. alkaline phosphatase (EC 3.1.3.1), encoded by WP_179387198.1 and WP_179386775.1 and WP_179386680.1.
- TRNA containing uridine at position 54 + Nicotinamide adenine dinucleotide phosphate - reduced + H+ → 5,6-dihydrouridine in tRNA + Nicotinamide adenine dinucleotide phosphate in the cytosol. tRNA dihydrouridine synthase (EC 1.1.1.-), encoded by WP_179386946.1.
- L-Glutamate 5-phosphate → 5-Oxoproline + Phosphate + H+ in the cytosol. RXN-19022, spontaneous (no gene).
- Nicotinamide adenine dinucleotide - reduced + H2O → Adenosine 5'-(3-{5-[(2S)-5-carbamoyl-2-hydroxy-3,4-dihydropyridin-1-yl]-5-deoxy-?-D-ribofuranosyl} dihydrogen diphosphate) in the cytosol. NADH hydratase, spontaneous (no gene).